Itpr1, inositol 1,4,5-trisphosphate receptor 1 (Mus musculus)
============================================================

Lipid-related gene in the LIPID MAPS Proteome Database (LMP001327). Gene ID 16438. UniProt P11881.

Synonyms: D6Pas2; ENSMUSG00000072853; Gm10429; IP3R1; InsP3R; Ip3r; Itpr-1; P400; Pcp-1; Pcp1; opt
Alternate names: inositol 1,4,5-trisphosphate receptor type 1; IP3R 1; insP3R1; IP3 receptor; opisthotonus; InsP3R type I; protein PCD-6; InsP>3
Map Location: 6 E1-E2 6 49.74 cM
Function: Intracellular channel that mediates calcium release from the endoplasmic reticulum following stimulation by inositol 1,4,5- trisphosphate. Plays a role in ER stress-induced apoptosis. Cytoplasmic calcium released from the ER triggers apoptosis by the activation of CaM kinase II, eventually leading to the activation of downstream apoptosis pathways. {ECO:0000269 PubMed:19752026, ECO:0000269 PubMed:20813840, ECO:0000269 PubMed:2554142}.
Ptm: Phosphorylated by cAMP kinase. Phosphorylation prevents the ligand-induced opening of the calcium channels. {ECO:0000269 PubMed:18630941}.
Ptm: Phosphorylated on tyrosine residues. {ECO:0000250}.
Ptm: Ubiquitination at multiple lysines targets ITPR1 for proteasomal degradation. Approximately 40% of the ITPR1-associated ubiquitin is monoubiquitin, and polyubiquitins are both 'Lys-48'- and 'Lys-63'-linked (By similarity). {ECO:0000250}.
Similarity: Belongs to the InsP3 receptor family. {ECO:0000305}.
Similarity: Contains 5 MIR domains. {ECO:0000255 PROSITE- ProRule:PRU00131}.
Subcellular Location: Endoplasmic reticulum membrane {ECO:0000269 PubMed:2554142}; Multi-pass membrane protein {ECO:0000269 PubMed:2554142}.
Subunit: Homotetramer. Interacts with TRPC4. The PPXXF motif binds HOM1, HOM2 and HOM3. Interacts with RYR1, RYR2, ITPR1, SHANK1 and SHANK3. Part of cGMP kinase signaling complex at least composed of ACTA2/alpha-actin, CNN1/calponin H1, PLN/phospholamban, PRKG1 and ITPR1 (By similarity). Interacts with ERP44 in a pH-, redox state- and calcium-dependent manner which results in the inhibition the calcium channel activity. The strength of this interaction inversely correlates with calcium concentration. Interacts with AHCYL1 and MRVI1. Interacts with CABP1 (By similarity). Interacts with TESPA1. {ECO:0000250, ECO:0000269 PubMed:12442173, ECO:0000269 PubMed:12525476, ECO:0000269 PubMed:15652484, ECO:0000269 PubMed:16527252, ECO:0000269 PubMed:16990611, ECO:0000269 PubMed:23650607}.
KEGG pathways: cGMP-PKG signaling pathway; Inflammatory mediator regulation of TRP channels; Oxytocin signaling pathway; Platelet activation
GO function: inositol 1,4,5-trisphosphate-sensitive calcium-release channel activity (IDA); intracellular ligand-gated calcium channel activity (IDA); phosphatidylinositol binding (IDA)
GO process: calcium ion transport (IDA); endoplasmic reticulum calcium ion homeostasis (IGI); inositol phosphate-mediated signaling (IDA); intrinsic apoptotic signaling pathway in response to endoplasmic reticulum stress (IMP); post-embryonic development (IMP); release of sequestered calcium ion into cytosol (IMP); response to hypoxia (IDA); voluntary musculoskeletal movement (IMP)
GO component: calcineurin complex (IDA); cytoplasm (IDA); endoplasmic reticulum (TAS); endoplasmic reticulum membrane (IDA); integral component of membrane (IEA); nuclear envelope (IDA); nuclear inner membrane (IDA); nucleolus (IDA); platelet dense granule membrane (IEA); platelet dense tubular network (IEA); postsynaptic density (IDA); protein complex (IPI); sarcoplasmic reticulum (IDA)
Domains: Inositol 1,4,5-trisphosphate-binding protein receptor; Inositol 1,4,5-trisphosphate/ryanodine receptor; Ion transport domain; MIR_motif; RIH (RyR and IP3R Homology) domain; RyR/IP3R Homology associated domain; Ryanodine receptor-related